Reaction: Phosphatidylglycerol + Membrane-derived-oligosaccharide D-glucose <-> 1,2-Diacyl-sn-glycerol + Membrane-derived-oligosaccharide 6-(glycerophospho)-D-glucose (SABIO-RK)
KEGG Reaction: R04511
MetaNetX Reaction: MNXR148785

Enterococcus hirae: phosphatidylglycerol---membrane-oligosaccharide glycerophosphotransferase (EC 2.7.8.20).
  - Phosphatidylglycerol + Membrane-derived-oligosaccharide D-glucose => 1,2-Diacyl-sn-glycerol + Membrane-derived-oligosaccharide 6-(glycerophospho)-D-glucose; pH 8; Km(Membrane-derived-oligosaccharide D-glucose) 0.0025 M, concentration(Phosphatidylglycerol) 0.0008 M, concentration(Membrane-derived-oligosaccharide D-glucose) 0 to 0.002 M, concentration(unknown compound) 3.2 mg/ml
Also curated for: Enterococcus hirae EC 2.7.8.20 phosphatidylglycerol---membrane-oligosaccharide glycerophosphotransferase (PMID 6768734).